Abca8b (MGI:MGI:1351668)
Organism: Mus musculus
Type: Gene Ontology causal activity model

Annotated activities:
- Abca8b has ABC-type xenobiotic transporter activity [sequence orthology: GO_REF:0000008]
- Abca8b acts causally upstream of or within xenobiotic transmembrane transport [sequence orthology: GO_REF:0000008]
Other statements:
- Abca8b (located in mitochondrial inner membrane) [high throughput direct assay: PMID 12865426]